# C5x-C8y:*-*:C2y+C8y+O5x-C8y+C8y+O1a; C5x-C8y:*-*:C2y+C8y+O5x-C8y+C8y+O1a
KEGG reaction class RC00819 (atom-type changes at the reaction centre, the different atoms and the matched atoms)

[Substrate-product pairs]
  Menaquinone / Menaquinol
  Vitamin K / Reduced Vitamin K
  Phylloquinone / Phylloquinol
  Dihydrokalafungin / Dihydrokalafungin dihydroquinone form
  Caldariellaquinol / Caldariellaquinone

[Reactions]
  Menaquinone + H+ + NADH <=> Menaquinol + NAD+ (R02964)
  Menaquinone + Hydrogen <=> Menaquinol (R02965)
  Vitamin K + NADH + H+ <=> Reduced Vitamin K + NAD+ (R03643)
  Phylloquinone + NADH + H+ <=> Phylloquinol + NAD+ (R03816)
  Dihydrokalafungin + NADH + H+ <=> Dihydrokalafungin dihydroquinone form + NAD+ (R09312)
  2 Menaquinol + Oxygen + n H+ <=> 2 Menaquinone + 2 H2O + n H+ (R09492)
  2 Caldariellaquinol + Oxygen + n H+ <=> 2 Caldariellaquinone + 2 H2O + n H+ (R10444)

[Pathways]
  Ubiquinone and other terpenoid-quinone biosynthesis (rn00130)
  Biosynthesis of type II polyketide products (rn01057)
  Metabolic pathways (rn01100)
  Biosynthesis of secondary metabolites (rn01110)
  Biosynthesis of cofactors (rn01240)

[Orthologs]
  NAD(P)H dehydrogenase (quinone) [EC:1.6.5.2] (K00355)
  cytochrome aa3-600 menaquinol oxidase subunit II [EC:7.1.1.5] (K02826)
  cytochrome aa3-600 menaquinol oxidase subunit I [EC:7.1.1.5] (K02827)
  cytochrome aa3-600 menaquinol oxidase subunit III [EC:7.1.1.5] (K02828)
  cytochrome aa3-600 menaquinol oxidase subunit IV [EC:7.1.1.5] (K02829)
  NAD(P)H dehydrogenase (quinone) [EC:1.6.5.2] (K03809)
  NAD(P)H dehydrogenase (quinone) [EC:1.6.5.2] (K19267)
